A compound

Properties
* Formula: C8H21N3
* Exact mass: 159.1735
* Mol weight: 159.27

Reactions
* ATP + Glutathione + this compound <=> ADP + Orthophosphate + Glutathionylaminopropylcadaverine (R08354, EC 6.3.1.9)
* S-Adenosylmethioninamine + Cadaverine <=> 5'-Methylthioadenosine + this compound (R08359, EC 2.5.1.16)

Pathways
* Glutathione metabolism (map00480)

The compound described above: Aminopropylcadaverine
KEGG compound C16565

Cross-references
* CAS: 56-19-9
* PubChem: 51090894
* ChEBI: 64860
* J-GLOBAL: J575.711H
